SB 225002
Oryctolagus cuniculus, Comparative Toxicogenomics Database, MeSH C112019

SB 225002 results in decreased activity of protein:
- CXCR2 (PMID 15476666)
